steroid C-25 hydroxylase
Rhea reaction RHEA:66536

Enzyme classification: EC 1.17.99.10, steroid C-25 hydroxylase
Equation: cholest-4,6-dien-3-one + A + H2O = 25-hydroxycholest-4,6-dien-3-one + AH2
Left side:
- cholest-4,6-dien-3-one: CHEBI:157665; formula C27H42O, charge 0; SMILES CC(C)CCC[C@@H](C)[C@H]1CC[C@H]2[C@@H]3C=CC4=CC(=O)CC[C@]4(C)[C@H]3CC[C@]12C
- A [hydrogen acceptor]: CHEBI:13193; formula R, charge 0; SMILES *
- H2O [water]: CHEBI:15377; formula H2O, charge 0; SMILES O
Right side:
- 25-hydroxycholest-4,6-dien-3-one: CHEBI:157664; formula C27H42O2, charge 0; SMILES C[C@H](CCCC(C)(C)O)[C@H]1CC[C@H]2[C@@H]3C=CC4=CC(=O)CC[C@]4(C)[C@H]3CC[C@]12C
- AH2 [hydrogen donor]: CHEBI:17499; formula H2R, charge 0; SMILES [H]*[H]
Reaction SMILES (left to right): [H][C@@]12C=CC3=CC(=O)CC[C@]3(C)[C@@]1([H])CC[C@@]1(C)[C@@]2([H])CC[C@]1([H])[C@H](C)CCCC(C)C.*.[H]O[H]>>[H][C@@]12C=CC3=CC(=O)CC[C@]3(C)[C@@]1([H])CC[C@@]1(C)[C@@]2([H])CC[C@]1([H])[C@H](C)CCCC(C)(C)O.[H]*[H]
Status: approved, chemically balanced.

Literature: PMID:28482186
